Organism: Mus musculus

Ligands in cell-cell communication lists:
Gip (Gastric inhibitory polypeptide): listed by Baccin 2020, CellChatDB v2, CellTalkDB, ConnectomeDB2025, LIANA mouse consensus, NicheNet v1, OmniPath ligrecextra, Skelly 2018; [this receptor] signalling; secreted signaling; KEGG: mmu04080; inferred from the human pair; stimulation; secreted ligand; curators' verdict: not expressed; PMID 15655705, 12627975, 17715056, 7589426, 8795084, 34254582, 15655707, 26572091, 35333651, 35065096
Gcg (Pro-glucagon): listed by CellChatDB v2, NicheNet v1, OmniPath ligrecextra, Yuzwa 2016; [this receptor] signalling; secreted signaling; KEGG: mmu04080; predicted; PMID 17715056
Ctdsp1 (Carboxy-terminal domain RNA polymerase II polypeptide A small phosphatase 1): listed by Cain 2020, Yuzwa 2016
Adcyap1 (Pituitary adenylate cyclase-activating polypeptide): listed by NicheNet v1; predicted
Adm (Pro-adrenomedullin): listed by NicheNet v1; predicted
Adm2 (Protein ADM2): listed by NicheNet v1; predicted
Avp (Vasopressin-neurophysin 2-copeptin): listed by NicheNet v1; predicted
Calca (Calcitonin gene-related peptide 1): listed by NicheNet v1; predicted
Calcb (Calcitonin gene-related peptide 2): listed by NicheNet v1; predicted
Cga (Glycoprotein hormones alpha chain): listed by NicheNet v1; predicted
Crh (Corticotropin-releasing hormone): listed by NicheNet v1; predicted
Fshb (Follitropin subunit beta): listed by NicheNet v1; predicted
Ghrh (Somatoliberin): listed by NicheNet v1; predicted
Iapp (Islet amyloid polypeptide): listed by NicheNet v1; predicted
Insl3 (Insulin-like 3): listed by NicheNet v1; predicted
Lhb (Lutropin subunit beta): listed by NicheNet v1; predicted
Nps (Neuropeptide S): listed by NicheNet v1; predicted
Pomc (Pro-opiomelanocortin): listed by NicheNet v1; predicted
Pth (Parathyroid hormone): listed by NicheNet v1; predicted
Pth2 (Tuberoinfundibular peptide of 39 residues): listed by NicheNet v1; predicted
Pthlh (Parathyroid hormone-related protein): listed by NicheNet v1; predicted
Rln1 (Prorelaxin 1): listed by NicheNet v1; predicted
Rln3 (Relaxin-3): listed by NicheNet v1; predicted
Sct (Secretin): listed by NicheNet v1; predicted
Tshb (Thyrotropin subunit beta): listed by NicheNet v1; predicted
Vip (VIP peptides): listed by NicheNet v1; predicted

Receptor: Gipr
Protein name: Gastric inhibitory polypeptide receptor